Regulator: CCNO
Type: protein
Organism: Homo sapiens
Identifier: P22674
Protein name: Cyclin-O

Targets:
CCNO up-regulates the activity of CDK1 by binding. PMID 37197505
CCNO up-regulates the activity of CDK13 by binding. PMID 37197505
CCNO up-regulates the activity of CDK2 by binding. PMID 25364462